OptFlux repository model iCyc792: Transport, Outer Membrane
Organism: an organism that the file does not name
1 reaction.
The model file names no subsystems; reactions are grouped by the subsystem or pathway that their identifiers have in BiGG, VMH, KEGG or MetaCyc, so a group may be only a fragment of its pathway.

reaction | equation | compartment | EC | gene rule | PMID
N2tex: Nitrogen transport via diffusion (extracellular to periplasm) | N2 [extracellular] <-> N2 [periplasm] | several | - | - | -